EC 3.4.21.98: hepacivirin (BRENDA) (part 16 of 17)
Reaction: Hydrolysis of four peptide bonds in the viral precursor polyprotein, commonly with Asp or Glu in the P6 position, Cys or Thr in P1 and Ser or Ala in P1'
IC50 in Hepatitis C virus genotype 1b: 0.1 mM for (2S,4S)-1-((S)-2-isobutyramido-3-phenylpropanoyl)-N-((S)-4-methyl-1-(4-methylphenylsulfonamido)-1-oxopentan-2-yl)-4-(4-phenyl-1H-1,2,3-triazol-1-yl)pyrrolidine-2-carboxamide (above, pH 7.5, temperature not specified in the publication) [Shi 2015]; 0.1 mM for N-(tert-butoxycarbonyl)-3-methyl-L-valyl-(4S)-4-(4-methoxybenzamido)-L-prolyl-N-(cyclopropanesulfonyl)-L-leucinamide (above, pH 7.5, temperature not specified in the publication) [Shi 2015]; 0.1 mM for N-(tert-butoxycarbonyl)-3-methyl-L-valyl-(4S)-4-[(naphthalene-2-carbonyl)amino]-L-prolyl-N-(cyclopropanesulfonyl)-L-leucinamide (above, pH 7.5, temperature not specified in the publication) [Shi 2015]; 0.1 mM for tert-butyl((S)-1-((2S,4S)-2-(((R)-1-(cyclopropanesulfonamido)-1-oxo-3-phenylpropan-2-yl)carbamoyl)-4-(4-phenyl-1H-1,2,3-triazol-1-yl)pyrrolidin-1-yl)-3,3-dimethyl-1-oxobutan-2-yl)carbamate (above, pH 7.5, temperature not specified in the publication) [Shi 2015]; 0.1 mM for tert-butyl((S)-1-((2S,4S)-2-(((R)-1-(cyclopropanesulfonamido)-1-oxo-3-phenylpropan-2-yl)carbamoyl)-4-(4-phenyl-1H-1,2,3-triazol-1-yl)pyrrolidin-1-yl)-4-methyl-1-oxopentan-2-yl)carbamate (above, pH 7.5, temperature not specified in the publication) [Shi 2015]; 0.1 mM for tert-butyl((S)-3,3-dimethyl-1-((2S,4S)-2-(((S)-4-methyl-1-(4-methylphenylsulfonamido)-1-oxopentan-2-yl)carbamoyl)-4-(4-phenyl-1H-1,2,3-triazol-1-yl)pyrrolidin-1-yl)-1-oxobutan-2-yl)carbamate (above, pH 7.5, temperature not specified in the publication) [Shi 2015]; 0.1 mM for (2S,4S)-1-((S)-2-cyclohexyl-2-isobutyramidoacetyl)-N-((R)-1-(cyclopropanesulfonamido)-1-oxo-3-phenylpropan-2-yl)-4-(4-phenyl-1H-1,2,3-triazol-1-yl)pyrrolidine-2-carboxamide (above, pH 7.5, temperature not specified in the publication) [Shi 2015]; 0.000009 mM for N-(tert-butoxycarbonyl)-3-methyl-L-valyl-(4R)-4-biphenyl-4-yl-N-[(1R,2S)-1-[(cyclopropylsulfonyl)acetyl]-2-ethenylcyclopropyl]-4-methoxy-L-prolinamide (pH and temperature not specified in the publication) [Wang 2017]; 0.000012 mM for BMS-605339 (pH and temperature not specified in the publication) [Wang 2017]; 0.000024 mM for N-(tert-butoxycarbonyl)-3-methyl-L-valyl-(4R)-N-[(1R,2S)-1-[(cyclopropylsulfonyl)acetyl]-2-ethenylcyclopropyl]-4-hydroxy-4-(2'-methoxybiphenyl-4-yl)-L-prolinamide (pH and temperature not specified in the publication) [Wang 2017]; 0.000026 mM for N-(tert-butoxycarbonyl)-3-methyl-L-valyl-(4R)-4-biphenyl-4-yl-N-[(1R,2S)-1-[(cyclopropylsulfonyl)acetyl]-2-ethenylcyclopropyl]-4-hydroxy-L-prolinamide (pH and temperature not specified in the publication) [Wang 2017]
IC50 in Hepatitis C virus genotype 1b: 0.000039 mM for N-(tert-butoxycarbonyl)-3-methyl-L-valyl-(4R)-N-[(1R,2S)-1-[(cyclopropylsulfonyl)acetyl]-2-ethenylcyclopropyl]-4-hydroxy-4-[4-(pyridin-2-yl)phenyl]-L-prolinamide (pH and temperature not specified in the publication) [Wang 2017]; 0.000041 mM for N-(tert-butoxycarbonyl)-3-methyl-L-valyl-(4R)-N-[(1R,2S)-1-[(cyclopropylsulfonyl)acetyl]-2-ethenylcyclopropyl]-4-hydroxy-4-[4-(1,3-thiazol-2-yl)phenyl]-L-prolinamide (pH and temperature not specified in the publication) [Wang 2017]; 0.000097 mM for N-(tert-butoxycarbonyl)-3-methyl-L-valyl-(4R)-N-[(1R,2S)-1-[(cyclopropylsulfonyl)acetyl]-2-ethenylcyclopropyl]-4-hydroxy-4-[4-(1H-pyrrol-1-yl)phenyl]-L-prolinamide (pH and temperature not specified in the publication) [Wang 2017]; 0.000265 mM for N-(tert-butoxycarbonyl)-3-methyl-L-valyl-(4R)-N-[(1R,2S)-1-[(cyclopropylsulfonyl)acetyl]-2-ethenylcyclopropyl]-4-hydroxy-4-(4-phenoxyphenyl)-L-prolinamide (pH and temperature not specified in the publication) [Wang 2017]; 0.000412 mM for N-(tert-butoxycarbonyl)-3-methyl-L-valyl-(4R)-N-[(1R,2S)-1-[(cyclopropylsulfonyl)acetyl]-2-ethenylcyclopropyl]-4-hydroxy-4-naphthalen-2-yl-L-prolinamide (pH and temperature not specified in the publication) [Wang 2017]; 0.00112 mM for N-(tert-butoxycarbonyl)-3-methyl-L-valyl-(4S)-4-(1,3-benzothiazol-2-yl)-N-[(1R,2S)-1-[(cyclopropylsulfonyl)acetyl]-2-ethenylcyclopropyl]-4-hydroxy-L-prolinamide (pH and temperature not specified in the publication) [Wang 2017]; 0.00147 mM for N-(tert-butoxycarbonyl)-3-methyl-L-valyl-(4R)-N-[(1R,2S)-1-[(cyclopropanesulfonyl)acetyl]-2-ethenylcyclopropyl]-4-hydroxy-4-(4-methoxyphenyl)-L-prolinamide (pH and temperature not specified in the publication) [Wang 2017]; 0.00231 mM for N-(tert-butoxycarbonyl)-3-methyl-L-valyl-(4R)-N-[(1R,2S)-1-[(cyclopropylsulfonyl)acetyl]-2-ethenylcyclopropyl]-4-(2,5-dimethylphenyl)-4-hydroxy-L-prolinamide (pH and temperature not specified in the publication) [Wang 2017]; 0.00236 mM for N-(tert-butoxycarbonyl)-3-methyl-L-valyl-(4R)-N-[(1R,2S)-1-[(cyclopropanesulfonyl)acetyl]-2-ethenylcyclopropyl]-4-hydroxy-4-phenyl-L-prolinamide (pH and temperature not specified in the publication) [Wang 2017]; 0.00247 mM for N-(tert-butoxycarbonyl)-3-methyl-L-valyl-(4R)-N-[(1R,2S)-1-[(cyclopropanesulfonyl)acetyl]-2-ethenylcyclopropyl]-4-(4-fluorophenyl)-4-hydroxy-L-prolinamide (pH and temperature not specified in the publication) [Wang 2017]; 0.00321 mM for N-(tert-butoxycarbonyl)-3-methyl-L-valyl-(4R)-N-[(1R,2S)-1-[(cyclopropylsulfonyl)acetyl]-2-ethenylcyclopropyl]-4-hydroxy-4-(4'-methoxybiphenyl-3-yl)-L-prolinamide (pH and temperature not specified in the publication) [Wang 2017]
IC50 in Hepatitis C virus genotype 1b: 0.00327 mM for N-(tert-butoxycarbonyl)-3-methyl-L-valyl-(4R)-N-[(1R,2S)-1-[(cyclopropanesulfonyl)acetyl]-2-ethenylcyclopropyl]-4-hydroxy-4-(3-methylphenyl)-L-prolinamide (pH and temperature not specified in the publication) [Wang 2017]; 0.0034 mM for N-(tert-butoxycarbonyl)-3-methyl-L-valyl-(4R)-N-[(1R,2S)-1-[(cyclopropylsulfonyl)acetyl]-2-ethenylcyclopropyl]-4-[3-(dimethylamino)phenyl]-4-hydroxy-L-prolinamide (pH and temperature not specified in the publication) [Wang 2017]; 0.00346 mM for N-(tert-butoxycarbonyl)-3-methyl-L-valyl-(4R)-N-[(1R,2S)-1-[(cyclopropylsulfonyl)acetyl]-2-ethenylcyclopropyl]-4-hydroxy-4-[3-(morpholin-4-ylmethyl)phenyl]-L-prolinamide (pH and temperature not specified in the publication) [Wang 2017]; 0.00366 mM for N-(tert-butoxycarbonyl)-3-methyl-L-valyl-(4R)-4-(3-chlorophenyl)-N-[(1R,2S)-1-[(cyclopropanesulfonyl)acetyl]-2-ethenylcyclopropyl]-4-hydroxy-L-prolinamide (pH and temperature not specified in the publication) [Wang 2017]; 0.0037 mM for N-(tert-butoxycarbonyl)-3-methyl-L-valyl-(4R)-N-[(1R,2S)-1-[(cyclopropanesulfonyl)acetyl]-2-ethenylcyclopropyl]-4-hydroxy-4-(3-methoxyphenyl)-L-prolinamide (pH and temperature not specified in the publication) [Wang 2017]; 0.00394 mM for N-(tert-butoxycarbonyl)-3-methyl-L-valyl-(4R)-N-[(1R,2S)-1-[(cyclopropylsulfonyl)acetyl]-2-ethenylcyclopropyl]-4-(5-fluoro-2-methoxyphenyl)-4-hydroxy-L-prolinamide (pH and temperature not specified in the publication) [Wang 2017]; 0.00406 mM for N-(tert-butoxycarbonyl)-3-methyl-L-valyl-(4R)-N-[(1R,2S)-1-[(cyclopropanesulfonyl)acetyl]-2-ethenylcyclopropyl]-4-(3-fluorophenyl)-4-hydroxy-L-prolinamide (pH and temperature not specified in the publication) [Wang 2017]; 0.00424 mM for N-(tert-butoxycarbonyl)-3-methyl-L-valyl-(4R)-N-[(1R,2S)-1-[(cyclopropylsulfonyl)acetyl]-2-ethenylcyclopropyl]-4-(3-fluoro-4-methylphenyl)-4-hydroxy-L-prolinamide (pH and temperature not specified in the publication) [Wang 2017]; 0.00495 mM for N-(tert-butoxycarbonyl)-3-methyl-L-valyl-(4R)-N-[(1R,2S)-1-[(cyclopropylsulfonyl)acetyl]-2-ethenylcyclopropyl]-4-hydroxy-4-[2-(morpholin-4-ylmethyl)phenyl]-L-prolinamide (pH and temperature not specified in the publication) [Wang 2017]; 0.00625 mM for N-(tert-butoxycarbonyl)-3-methyl-L-valyl-(4R)-N-[(1R,2S)-1-[(cyclopropylsulfonyl)acetyl]-2-ethenylcyclopropyl]-4-hydroxy-4-[3-(propan-2-yloxy)phenyl]-L-prolinamide (pH and temperature not specified in the publication) [Wang 2017]; 0.00645 mM for N-(tert-butoxycarbonyl)-3-methyl-L-valyl-(4R)-N-[(1R,2S)-1-[(cyclopropylsulfonyl)acetyl]-2-ethenylcyclopropyl]-4-(3,5-dimethylphenyl)-4-hydroxy-L-prolinamide (pH and temperature not specified in the publication) [Wang 2017]
IC50 in Hepatitis C virus genotype 1b: 0.0077 mM for N-(tert-butoxycarbonyl)-3-methyl-L-valyl-(4R)-N-[(1R,2S)-1-[(cyclopropylsulfonyl)acetyl]-2-ethenylcyclopropyl]-4-(4-fluoro-3-methylphenyl)-4-hydroxy-L-prolinamide (pH and temperature not specified in the publication) [Wang 2017]; 0.00837 mM for N-(tert-butoxycarbonyl)-3-methyl-L-valyl-(4R)-N-[(1R,2S)-1-[(cyclopropylsulfonyl)acetyl]-2-ethenylcyclopropyl]-4-hydroxy-4-[3-(propan-2-yl)phenyl]-L-prolinamide (pH and temperature not specified in the publication) [Wang 2017]; 0.0305 mM for N-(tert-butoxycarbonyl)-3-methyl-L-valyl-(4S)-N-[(1R,2S)-1-[(cyclopropylsulfonyl)acetyl]-2-ethenylcyclopropyl]-4-hydroxy-4-prop-2-en-1-yl-L-prolinamide (pH and temperature not specified in the publication) [Wang 2017]; 0.0707 mM for N-(tert-butoxycarbonyl)-3-methyl-L-valyl-N-[(1R,2S)-1-[(cyclopropylsulfonyl)acetyl]-2-ethenylcyclopropyl]-4-oxo-L-prolinamide (pH and temperature not specified in the publication) [Wang 2017]
Function in Hepatitis C virus genotype 1b: HCV is a member of the Flaviviridae family consisting of a positive single strand RNA that encodes a polyprotein. This polyprotein is cleaved to the structural and nonstructural (NS) proteins by both host and viral proteases.4 The NS3 region is a trypsin-like serine protease that plays an essential role in viral replication and involves in processes to attenuate and evade the host cell's natural immune defense [Shi 2015]; physiological function (the hepatitis C virus (HCV) NS3/4A protease that plays an important role in the viral life cycle) [Shi 2015]
Variants in Hepatitis C virus genotype 1b: drug resistance mutations at residues R155, A156, and D168, are located close to the catalytic triad, impact the most inhibitors [Oezen 2019]; Q80K (Q80K is a polymorphism that impacts the activity of most protease inhibitors. Enzyme inhibitors boceprevir, telaprevir, simeprevir, danoprevir, asunaprevir, and faldaprevir are susceptible to mutations at Q80) [Oezen 2019]; R155K/V36M (a drug-resistant mutant) [Oezen 2019]
pH optimum in Hepatitis C virus genotype 1b: 7.5 (assay at) [Shi 2015]
Application in Hepatitis C virus genotype 1b: drug development (NS3 protease represents a drug target for treatment of HCV infections) [Shi 2015]
Names used in Hepatitis C virus genotype 1b: HCV NS3/4A protease [Shi 2015, Oezen 2019]; hepatitis C virus NS3/4A protease [Shi 2015]; NS3 protease [Shi 2015]; NS3/4A protease complex [Wang 2017]; nonstructural protein 3/4A protease [Oezen 2019]; NS3/4A protease [Oezen 2019]

Protein in hepatitis C virus genotype 1a: studied in [Lin 2009]; HCV, isolate HK6a; HCV, isolate TN [Jensen 2015]; P27958 (HCV, isolate H) [Wang 2017]
Substrates and products in hepatitis C virus genotype 1a: RetS1 peptide substrate + H2O -> ? [Lin 2009]
Inhibitors (-) in hepatitis C virus genotype 1a: N-[17-[2-(4-isopropylthiazole-2-yl)-7-methoxy-8-methylquinolin-4-yloxy]-13-methyl-2,14-dioxo-3,13-diazatricyclo [13.3.0.0(4,6)]octadec-7-ene-4-carbonyl](cyclopropyl)sulfonamide (HCV replication in a cellular assay (subgenomic 1b replicon) is inhibited with a half-maximal effective concentration (EC50) of 8 nM. The compound is synergistic with alpha interferon and an NS5B inhibitor in the replicon model and additive with ribavirin. In rats, the compound is extensively distributed to the liver and intestinal tract, and the absolute bioavailability is 44% after a single oral administration. Compound concentrations detected in both plasma and liver at 8 h postdosing are above the EC99 value measured in the replicon) [Lin 2009]; asunaprevir [Jensen 2015, Wang 2017]; boceprevir [Jensen 2015]; deldeprevir [Jensen 2015]; faldaprevir [Jensen 2015]; grazoprevir [Jensen 2015]; susceptibility/efficiency and resistance, respectively, of virus genotypes and variants with respect to antiviral agents, EC50 values, detailed overview [Jensen 2015]; paritaprevir [Jensen 2015]; simeprevir [Jensen 2015]; telaprevir [Jensen 2015]; vaniprevir [Jensen 2015]; BMS-605339 [Wang 2017]; design and synthesis of a series of potent NS3 protease inhibitors for the treatment of hepatitis C virus, structure-activity relationships of 4-hydroxy-4-biaryl-proline acylsulfonamide tripeptides, overview [Wang 2017]; N-(tert-butoxycarbonyl)-3-methyl-L-valyl-(4R)-4-(3-chlorophenyl)-N-[(1R,2S)-1-[(cyclopropanesulfonyl)acetyl]-2-ethenylcyclopropyl]-4-hydroxy-L-prolinamide [Wang 2017]; N-(tert-butoxycarbonyl)-3-methyl-L-valyl-(4R)-4-biphenyl-4-yl-N-[(1R,2S)-1-[(cyclopropylsulfonyl)acetyl]-2-ethenylcyclopropyl]-4-hydroxy-L-prolinamide [Wang 2017]; N-(tert-butoxycarbonyl)-3-methyl-L-valyl-(4R)-4-biphenyl-4-yl-N-[(1R,2S)-1-[(cyclopropylsulfonyl)acetyl]-2-ethenylcyclopropyl]-4-methoxy-L-prolinamide [Wang 2017]; N-(tert-butoxycarbonyl)-3-methyl-L-valyl-(4R)-N-[(1R)-2-carboxy-2-ethenylcyclopropyl]-4-[(7-methoxy-2-phenylquinolin-4-yl)oxy]-L-prolinamide [Wang 2017]; N-(tert-butoxycarbonyl)-3-methyl-L-valyl-(4R)-N-[(1R)-2-[(cyclopropylsulfonyl)carbamoyl]-2-ethenylcyclopropyl]-4-[(6-methoxyisoquinolin-1-yl)oxy]-L-prolinamide [Wang 2017]; N-(tert-butoxycarbonyl)-3-methyl-L-valyl-(4R)-N-[(1R,2S)-1-[(cyclopropanesulfonyl)acetyl]-2-ethenylcyclopropyl]-4-(3-fluorophenyl)-4-hydroxy-L-prolinamide [Wang 2017]; N-(tert-butoxycarbonyl)-3-methyl-L-valyl-(4R)-N-[(1R,2S)-1-[(cyclopropanesulfonyl)acetyl]-2-ethenylcyclopropyl]-4-(4-fluorophenyl)-4-hydroxy-L-prolinamide [Wang 2017]
Inhibitors (-) in hepatitis C virus genotype 1a: N-(tert-butoxycarbonyl)-3-methyl-L-valyl-(4R)-N-[(1R,2S)-1-[(cyclopropanesulfonyl)acetyl]-2-ethenylcyclopropyl]-4-hydroxy-4-(3-methoxyphenyl)-L-prolinamide [Wang 2017]; N-(tert-butoxycarbonyl)-3-methyl-L-valyl-(4R)-N-[(1R,2S)-1-[(cyclopropanesulfonyl)acetyl]-2-ethenylcyclopropyl]-4-hydroxy-4-(3-methylphenyl)-L-prolinamide [Wang 2017]; N-(tert-butoxycarbonyl)-3-methyl-L-valyl-(4R)-N-[(1R,2S)-1-[(cyclopropanesulfonyl)acetyl]-2-ethenylcyclopropyl]-4-hydroxy-4-(4-methoxyphenyl)-L-prolinamide [Wang 2017]; N-(tert-butoxycarbonyl)-3-methyl-L-valyl-(4R)-N-[(1R,2S)-1-[(cyclopropanesulfonyl)acetyl]-2-ethenylcyclopropyl]-4-hydroxy-4-phenyl-L-prolinamide [Wang 2017]; N-(tert-butoxycarbonyl)-3-methyl-L-valyl-(4R)-N-[(1R,2S)-1-[(cyclopropylsulfonyl)acetyl]-2-ethenylcyclopropyl]-4-(2,5-dimethylphenyl)-4-hydroxy-L-prolinamide [Wang 2017]; N-(tert-butoxycarbonyl)-3-methyl-L-valyl-(4R)-N-[(1R,2S)-1-[(cyclopropylsulfonyl)acetyl]-2-ethenylcyclopropyl]-4-(3,5-dimethylphenyl)-4-hydroxy-L-prolinamide [Wang 2017]; N-(tert-butoxycarbonyl)-3-methyl-L-valyl-(4R)-N-[(1R,2S)-1-[(cyclopropylsulfonyl)acetyl]-2-ethenylcyclopropyl]-4-(3-fluoro-4-methylphenyl)-4-hydroxy-L-prolinamide [Wang 2017]; N-(tert-butoxycarbonyl)-3-methyl-L-valyl-(4R)-N-[(1R,2S)-1-[(cyclopropylsulfonyl)acetyl]-2-ethenylcyclopropyl]-4-(4-fluoro-3-methylphenyl)-4-hydroxy-L-prolinamide [Wang 2017]; N-(tert-butoxycarbonyl)-3-methyl-L-valyl-(4R)-N-[(1R,2S)-1-[(cyclopropylsulfonyl)acetyl]-2-ethenylcyclopropyl]-4-(5-fluoro-2-methoxyphenyl)-4-hydroxy-L-prolinamide [Wang 2017]; N-(tert-butoxycarbonyl)-3-methyl-L-valyl-(4R)-N-[(1R,2S)-1-[(cyclopropylsulfonyl)acetyl]-2-ethenylcyclopropyl]-4-hydroxy-4-(2'-methoxybiphenyl-4-yl)-L-prolinamide [Wang 2017]; N-(tert-butoxycarbonyl)-3-methyl-L-valyl-(4R)-N-[(1R,2S)-1-[(cyclopropylsulfonyl)acetyl]-2-ethenylcyclopropyl]-4-hydroxy-4-(4'-methoxybiphenyl-3-yl)-L-prolinamide [Wang 2017]; N-(tert-butoxycarbonyl)-3-methyl-L-valyl-(4R)-N-[(1R,2S)-1-[(cyclopropylsulfonyl)acetyl]-2-ethenylcyclopropyl]-4-hydroxy-4-(4-phenoxyphenyl)-L-prolinamide [Wang 2017]; N-(tert-butoxycarbonyl)-3-methyl-L-valyl-(4R)-N-[(1R,2S)-1-[(cyclopropylsulfonyl)acetyl]-2-ethenylcyclopropyl]-4-hydroxy-4-naphthalen-2-yl-L-prolinamide [Wang 2017]; N-(tert-butoxycarbonyl)-3-methyl-L-valyl-(4R)-N-[(1R,2S)-1-[(cyclopropylsulfonyl)acetyl]-2-ethenylcyclopropyl]-4-hydroxy-4-[2-(morpholin-4-ylmethyl)phenyl]-L-prolinamide [Wang 2017]; N-(tert-butoxycarbonyl)-3-methyl-L-valyl-(4R)-N-[(1R,2S)-1-[(cyclopropylsulfonyl)acetyl]-2-ethenylcyclopropyl]-4-hydroxy-4-[3-(morpholin-4-ylmethyl)phenyl]-L-prolinamide [Wang 2017]
Inhibitors (-) in hepatitis C virus genotype 1a: N-(tert-butoxycarbonyl)-3-methyl-L-valyl-(4R)-N-[(1R,2S)-1-[(cyclopropylsulfonyl)acetyl]-2-ethenylcyclopropyl]-4-hydroxy-4-[3-(propan-2-yl)phenyl]-L-prolinamide [Wang 2017]; N-(tert-butoxycarbonyl)-3-methyl-L-valyl-(4R)-N-[(1R,2S)-1-[(cyclopropylsulfonyl)acetyl]-2-ethenylcyclopropyl]-4-hydroxy-4-[3-(propan-2-yloxy)phenyl]-L-prolinamide [Wang 2017]; N-(tert-butoxycarbonyl)-3-methyl-L-valyl-(4R)-N-[(1R,2S)-1-[(cyclopropylsulfonyl)acetyl]-2-ethenylcyclopropyl]-4-hydroxy-4-[4-(1,3-thiazol-2-yl)phenyl]-L-prolinamide [Wang 2017]; N-(tert-butoxycarbonyl)-3-methyl-L-valyl-(4R)-N-[(1R,2S)-1-[(cyclopropylsulfonyl)acetyl]-2-ethenylcyclopropyl]-4-hydroxy-4-[4-(1H-pyrrol-1-yl)phenyl]-L-prolinamide [Wang 2017]; N-(tert-butoxycarbonyl)-3-methyl-L-valyl-(4R)-N-[(1R,2S)-1-[(cyclopropylsulfonyl)acetyl]-2-ethenylcyclopropyl]-4-hydroxy-4-[4-(pyridin-2-yl)phenyl]-L-prolinamide [Wang 2017]; N-(tert-butoxycarbonyl)-3-methyl-L-valyl-(4R)-N-[(1R,2S)-1-[(cyclopropylsulfonyl)acetyl]-2-ethenylcyclopropyl]-4-[3-(dimethylamino)phenyl]-4-hydroxy-L-prolinamide [Wang 2017]; N-(tert-butoxycarbonyl)-3-methyl-L-valyl-(4S)-4-(1,3-benzothiazol-2-yl)-N-[(1R,2S)-1-[(cyclopropylsulfonyl)acetyl]-2-ethenylcyclopropyl]-4-hydroxy-L-prolinamide [Wang 2017]; N-(tert-butoxycarbonyl)-3-methyl-L-valyl-(4S)-N-[(1R,2S)-1-[(cyclopropylsulfonyl)acetyl]-2-ethenylcyclopropyl]-4-hydroxy-4-prop-2-en-1-yl-L-prolinamide [Wang 2017]; N-(tert-butoxycarbonyl)-3-methyl-L-valyl-N-[(1R,2S)-1-[(cyclopropylsulfonyl)acetyl]-2-ethenylcyclopropyl]-4-oxo-L-prolinamide [Wang 2017]
Ki in hepatitis C virus genotype 1a: 0.0000005 mM for N-[17-[2-(4-isopropylthiazole-2-yl)-7-methoxy-8-methylquinolin-4-yloxy]-13-methyl-2,14-dioxo-3,13-diazatricyclo [13.3.0.0(4,6)]octadec-7-ene-4-carbonyl](cyclopropyl)sulfonamide [Lin 2009]
IC50 in hepatitis C virus genotype 1a: 0.000001 mM for BMS-605339 (pH and temperature not specified in the publication) [Wang 2017]; 0.000002 mM for N-(tert-butoxycarbonyl)-3-methyl-L-valyl-(4R)-4-biphenyl-4-yl-N-[(1R,2S)-1-[(cyclopropylsulfonyl)acetyl]-2-ethenylcyclopropyl]-4-methoxy-L-prolinamide (pH and temperature not specified in the publication) [Wang 2017]; 0.000002 mM for N-(tert-butoxycarbonyl)-3-methyl-L-valyl-(4R)-N-[(1R,2S)-1-[(cyclopropylsulfonyl)acetyl]-2-ethenylcyclopropyl]-4-hydroxy-4-[4-(1,3-thiazol-2-yl)phenyl]-L-prolinamide (pH and temperature not specified in the publication) [Wang 2017]; 0.000002 mM for N-(tert-butoxycarbonyl)-3-methyl-L-valyl-(4R)-N-[(1R,2S)-1-[(cyclopropylsulfonyl)acetyl]-2-ethenylcyclopropyl]-4-hydroxy-4-[4-(pyridin-2-yl)phenyl]-L-prolinamide (pH and temperature not specified in the publication) [Wang 2017]; 0.000004 mM for N-(tert-butoxycarbonyl)-3-methyl-L-valyl-(4R)-4-biphenyl-4-yl-N-[(1R,2S)-1-[(cyclopropylsulfonyl)acetyl]-2-ethenylcyclopropyl]-4-hydroxy-L-prolinamide (pH and temperature not specified in the publication) [Wang 2017]; 0.000005 mM for N-(tert-butoxycarbonyl)-3-methyl-L-valyl-(4R)-N-[(1R,2S)-1-[(cyclopropylsulfonyl)acetyl]-2-ethenylcyclopropyl]-4-hydroxy-4-(2'-methoxybiphenyl-4-yl)-L-prolinamide (pH and temperature not specified in the publication) [Wang 2017]; 0.000007 mM for N-(tert-butoxycarbonyl)-3-methyl-L-valyl-(4R)-N-[(1R,2S)-1-[(cyclopropylsulfonyl)acetyl]-2-ethenylcyclopropyl]-4-hydroxy-4-[4-(1H-pyrrol-1-yl)phenyl]-L-prolinamide (pH and temperature not specified in the publication) [Wang 2017]; 0.000026 mM for N-(tert-butoxycarbonyl)-3-methyl-L-valyl-(4R)-N-[(1R,2S)-1-[(cyclopropylsulfonyl)acetyl]-2-ethenylcyclopropyl]-4-hydroxy-4-naphthalen-2-yl-L-prolinamide (pH and temperature not specified in the publication) [Wang 2017]; 0.00005 mM for N-(tert-butoxycarbonyl)-3-methyl-L-valyl-(4R)-N-[(1R,2S)-1-[(cyclopropylsulfonyl)acetyl]-2-ethenylcyclopropyl]-4-hydroxy-4-(4-phenoxyphenyl)-L-prolinamide (pH and temperature not specified in the publication) [Wang 2017]; 0.000052 mM for N-(tert-butoxycarbonyl)-3-methyl-L-valyl-(4R)-N-[(1R,2S)-1-[(cyclopropanesulfonyl)acetyl]-2-ethenylcyclopropyl]-4-hydroxy-4-(3-methoxyphenyl)-L-prolinamide (pH and temperature not specified in the publication) [Wang 2017]; 0.000057 mM for N-(tert-butoxycarbonyl)-3-methyl-L-valyl-(4R)-N-[(1R,2S)-1-[(cyclopropanesulfonyl)acetyl]-2-ethenylcyclopropyl]-4-(3-fluorophenyl)-4-hydroxy-L-prolinamide (pH and temperature not specified in the publication) [Wang 2017]
IC50 in hepatitis C virus genotype 1a: 0.000076 mM for N-(tert-butoxycarbonyl)-3-methyl-L-valyl-(4R)-N-[(1R,2S)-1-[(cyclopropanesulfonyl)acetyl]-2-ethenylcyclopropyl]-4-hydroxy-4-(3-methylphenyl)-L-prolinamide (pH and temperature not specified in the publication) [Wang 2017]; 0.00008 mM for N-(tert-butoxycarbonyl)-3-methyl-L-valyl-(4R)-4-(3-chlorophenyl)-N-[(1R,2S)-1-[(cyclopropanesulfonyl)acetyl]-2-ethenylcyclopropyl]-4-hydroxy-L-prolinamide (pH and temperature not specified in the publication) [Wang 2017]; 0.00008 mM for N-(tert-butoxycarbonyl)-3-methyl-L-valyl-(4R)-N-[(1R,2S)-1-[(cyclopropylsulfonyl)acetyl]-2-ethenylcyclopropyl]-4-(3,5-dimethylphenyl)-4-hydroxy-L-prolinamide (pH and temperature not specified in the publication) [Wang 2017]; 0.000101 mM for N-(tert-butoxycarbonyl)-3-methyl-L-valyl-(4R)-N-[(1R,2S)-1-[(cyclopropylsulfonyl)acetyl]-2-ethenylcyclopropyl]-4-hydroxy-4-[3-(propan-2-yloxy)phenyl]-L-prolinamide (pH and temperature not specified in the publication) [Wang 2017]; 0.000105 mM for N-(tert-butoxycarbonyl)-3-methyl-L-valyl-(4R)-N-[(1R,2S)-1-[(cyclopropanesulfonyl)acetyl]-2-ethenylcyclopropyl]-4-hydroxy-4-(4-methoxyphenyl)-L-prolinamide (pH and temperature not specified in the publication) [Wang 2017]; 0.000127 mM for N-(tert-butoxycarbonyl)-3-methyl-L-valyl-(4S)-4-(1,3-benzothiazol-2-yl)-N-[(1R,2S)-1-[(cyclopropylsulfonyl)acetyl]-2-ethenylcyclopropyl]-4-hydroxy-L-prolinamide (pH and temperature not specified in the publication) [Wang 2017]; 0.000134 mM for N-(tert-butoxycarbonyl)-3-methyl-L-valyl-(4R)-N-[(1R,2S)-1-[(cyclopropylsulfonyl)acetyl]-2-ethenylcyclopropyl]-4-(4-fluoro-3-methylphenyl)-4-hydroxy-L-prolinamide (pH and temperature not specified in the publication) [Wang 2017]; 0.000136 mM for N-(tert-butoxycarbonyl)-3-methyl-L-valyl-(4R)-N-[(1R,2S)-1-[(cyclopropylsulfonyl)acetyl]-2-ethenylcyclopropyl]-4-(2,5-dimethylphenyl)-4-hydroxy-L-prolinamide (pH and temperature not specified in the publication) [Wang 2017]; 0.00014 mM for N-(tert-butoxycarbonyl)-3-methyl-L-valyl-(4R)-N-[(1R,2S)-1-[(cyclopropanesulfonyl)acetyl]-2-ethenylcyclopropyl]-4-hydroxy-4-phenyl-L-prolinamide (pH and temperature not specified in the publication) [Wang 2017]; 0.000162 mM for N-(tert-butoxycarbonyl)-3-methyl-L-valyl-(4R)-N-[(1R,2S)-1-[(cyclopropylsulfonyl)acetyl]-2-ethenylcyclopropyl]-4-hydroxy-4-[3-(morpholin-4-ylmethyl)phenyl]-L-prolinamide (pH and temperature not specified in the publication) [Wang 2017]; 0.00019 mM for N-(tert-butoxycarbonyl)-3-methyl-L-valyl-(4R)-N-[(1R,2S)-1-[(cyclopropanesulfonyl)acetyl]-2-ethenylcyclopropyl]-4-(4-fluorophenyl)-4-hydroxy-L-prolinamide (pH and temperature not specified in the publication) [Wang 2017]
IC50 in hepatitis C virus genotype 1a: 0.000291 mM for N-(tert-butoxycarbonyl)-3-methyl-L-valyl-(4R)-N-[(1R,2S)-1-[(cyclopropylsulfonyl)acetyl]-2-ethenylcyclopropyl]-4-hydroxy-4-[2-(morpholin-4-ylmethyl)phenyl]-L-prolinamide (pH and temperature not specified in the publication) [Wang 2017]; 0.000568 mM for N-(tert-butoxycarbonyl)-3-methyl-L-valyl-(4R)-N-[(1R,2S)-1-[(cyclopropylsulfonyl)acetyl]-2-ethenylcyclopropyl]-4-(3-fluoro-4-methylphenyl)-4-hydroxy-L-prolinamide (pH and temperature not specified in the publication) [Wang 2017]; 0.00062 mM for N-(tert-butoxycarbonyl)-3-methyl-L-valyl-(4R)-N-[(1R,2S)-1-[(cyclopropylsulfonyl)acetyl]-2-ethenylcyclopropyl]-4-hydroxy-4-(4'-methoxybiphenyl-3-yl)-L-prolinamide (pH and temperature not specified in the publication) [Wang 2017]; 0.000703 mM for N-(tert-butoxycarbonyl)-3-methyl-L-valyl-(4R)-N-[(1R,2S)-1-[(cyclopropylsulfonyl)acetyl]-2-ethenylcyclopropyl]-4-hydroxy-4-[3-(propan-2-yl)phenyl]-L-prolinamide (pH and temperature not specified in the publication) [Wang 2017]; 0.000728 mM for N-(tert-butoxycarbonyl)-3-methyl-L-valyl-(4R)-N-[(1R,2S)-1-[(cyclopropylsulfonyl)acetyl]-2-ethenylcyclopropyl]-4-(5-fluoro-2-methoxyphenyl)-4-hydroxy-L-prolinamide (pH and temperature not specified in the publication) [Wang 2017]; 0.00096 mM for N-(tert-butoxycarbonyl)-3-methyl-L-valyl-(4R)-N-[(1R,2S)-1-[(cyclopropylsulfonyl)acetyl]-2-ethenylcyclopropyl]-4-[3-(dimethylamino)phenyl]-4-hydroxy-L-prolinamide (pH and temperature not specified in the publication) [Wang 2017]; 0.0015 mM for N-(tert-butoxycarbonyl)-3-methyl-L-valyl-(4S)-N-[(1R,2S)-1-[(cyclopropylsulfonyl)acetyl]-2-ethenylcyclopropyl]-4-hydroxy-4-prop-2-en-1-yl-L-prolinamide (pH and temperature not specified in the publication) [Wang 2017]; 0.0039 mM for N-(tert-butoxycarbonyl)-3-methyl-L-valyl-N-[(1R,2S)-1-[(cyclopropylsulfonyl)acetyl]-2-ethenylcyclopropyl]-4-oxo-L-prolinamide (pH and temperature not specified in the publication) [Wang 2017]
Variants in hepatitis C virus genotype 1a: A156G (virus mutant variant) [Jensen 2015]; A156S (virus mutant variant) [Jensen 2015]; A156T (virus mutant variant) [Jensen 2015]; A156V (virus mutant variant) [Jensen 2015]; D168A (virus mutant variant) [Jensen 2015]; D168E (virus mutant variant) [Jensen 2015]; D168G (virus mutant variant) [Jensen 2015]; D168H (virus mutant variant) [Jensen 2015]; D168N (virus mutant variant) [Jensen 2015]; D168V (virus mutant variant) [Jensen 2015]; for hepatitis C virus (HCV) genotype 1, substitutions at NS3 protease positions 155, 156, and 168 are the main determinants of PI resistance. For other genotypes, similar substitutions are selected during protease inhibitor treatment but are not characterized systematically. Most mutant variants show decreased fitness compared to that of the original viruses. Fitness characteristics of HCV genotype 1 to 6 recombinants with substitutions at NS3P positions 155, 156, or 168, overview [Jensen 2015]; R155A (virus mutant variant) [Jensen 2015]; R155E (virus mutant variant) [Jensen 2015]; R155G (virus mutant variant) [Jensen 2015]; R155H (virus mutant variant) [Jensen 2015]; R155K (virus mutant variant) [Jensen 2015]; R155Q (virus mutant variant) [Jensen 2015]; R155T (virus mutant variant) [Jensen 2015]
Cloning in hepatitis C virus genotype 1a: expressed in Escherichia coli [Lin 2009]; genotyping, expression of wild-type and mutant variant viruses in Huh7.5 cells [Jensen 2015]
Application in hepatitis C virus genotype 1a: medicine (inhibitor shows selective and potent in vitro anti-HCV activity, the potential for combination with other anti-HCV agents, and a favorable pharmacokinetic profile) [Lin 2009]
Names used in hepatitis C virus genotype 1a: NS3 serine proteinase [Lin 2009]; NS3 protease [Jensen 2015]; NS3/4A protease complex [Wang 2017]

Protein in Yellow fever virus: studied in [Chambers 2005, Loehr 2007]
Substrates and products in Yellow fever virus: Boc-Gly-Arg-Arg-AMC + H2O -> ? [Loehr 2007]; Bz-Nle-Lys-Arg-Arg-AMC + H2O -> ? [Loehr 2007]
Cofactors in Yellow fever virus: NS2B required [Loehr 2007]
Activators (+) in Yellow fever virus: glycerol [Loehr 2007]
Inhibitors (-) in Yellow fever virus: Aprotinin [Loehr 2007]; Bz-Ala-Lys-Arg-Arg-H [Loehr 2007]; Bz-Arg-Arg-H [Loehr 2007]; Bz-Lys-Arg-Arg-H [Loehr 2007]; Bz-Nle-Ala-Arg-Arg-H [Loehr 2007]; Bz-Nle-Lys-Ala-Arg-H [Loehr 2007]; Bz-Nle-Lys-Arg-Ala-H [Loehr 2007]; Bz-Nle-Lys-Arg-Arg-H [Loehr 2007]; Bz-Nle-Lys-Arg-Lys-H [Loehr 2007]; Bz-Nle-Lys-Arg-Phe-H [Loehr 2007]; Bz-Nle-Lys-Lys-Arg-B(OH)2 [Loehr 2007]; Bz-Nle-Lys-Lys-Arg-H [Loehr 2007]; Bz-Nle-Lys-Phe-Arg-H [Loehr 2007]; Bz-Nle-Phe-Arg-Arg-H [Loehr 2007]; Bz-Phe-Lys-Arg-Arg-H [Loehr 2007]; the P1 and P2 positions are most important for inhibitor binding, whilst the P3 and P4 positions have much less effect [Loehr 2007]
Ki in Yellow fever virus: 0.00001761 mM for Aprotinin [Loehr 2007]; 0.00005 mM for Bz-Nle-Lys-Lys-Arg-B(OH)2 [Loehr 2007]; 0.00025 mM for Bz-Phe-Lys-Arg-Arg-H [Loehr 2007]; 0.0004 mM for Bz-Nle-Lys-Arg-Arg-H [Loehr 2007]; 0.0004 mM for Bz-Lys-Arg-Arg-H [Loehr 2007]; 0.00075 mM for Bz-Ala-Lys-Arg-Arg-H [Loehr 2007]; 0.00085 mM for Bz-Arg-Arg-H [Loehr 2007]; 0.0009 mM for Bz-Nle-Ala-Arg-Arg-H [Loehr 2007]; 0.0012 mM for Bz-Nle-Lys-Lys-Arg-H [Loehr 2007]; 0.0015 mM for Bz-Nle-Phe-Arg-Arg-H [Loehr 2007]; 0.0112 mM for Bz-Nle-Lys-Arg-Lys-H [Loehr 2007]; 0.0156 mM for Bz-Nle-Lys-Phe-Arg-H [Loehr 2007]; 0.03315 mM for Bz-Nle-Lys-Arg-Ala-H [Loehr 2007]; 0.062 mM for Bz-Nle-Lys-Arg-Phe-H [Loehr 2007]; 0.125 mM for Bz-Nle-Lys-Ala-Arg-H [Loehr 2007]
KM in Yellow fever virus: 0.0146 mM for Bz-norleucine-lysine-arginine-arginine-AMC [Loehr 2007]; 0.1422 mM for Boc-Gly-Arg-Arg-AMC [Loehr 2007]
kcat in Yellow fever virus: 0.034 s-1 for Boc-Gly-Arg-Arg-AMC [Loehr 2007]; 0.111 s-1 for Bz-norleucine-lysine-arginine-arginine-AMC [Loehr 2007]
Variants in Yellow fever virus: series of 46 charged-to-alanine mutations in enzyme lead to four distinct phenotypes in cell culture: parental phenotype, reduced plaque-size, small plaque-size or no plaque formation. Mutations that reduce enzyme activity cause growth restriction of virus in cell culture. Protease domain is less tolerant to structural perturbation compared with the NS2B protein [Chambers 2005]; S138A (inactive) [Loehr 2007]
pH optimum in Yellow fever virus: 8.5 [Loehr 2007]
Cloning in Yellow fever virus: CF40-gly-NS3pro190 expressed as an N-terminally His-tagged fusion protein in Escherichia coli [Loehr 2007]
Purification in Yellow fever virus: on Ni2+ affinity column [Loehr 2007]
Application in Yellow fever virus: drug development (characteristics of Yellow fever virus protease are very similar to those reported for dengue and West Nile virus proteases, and suggest that pan-flavivirus NS3 protease drugs may be developed for flaviviral diseases) [Loehr 2007]
Names used in Yellow fever virus: NS2B/NS3 protease [Loehr 2007]; NS3 protease [Loehr 2007]

References:
[Chambers 2005] Chambers, T.J.; Droll, D.A.; Tang, Y.; Liang, Y.; Ganesh, V.K.; Murthy, K.H.; Nickells, M. Yellow fever virus NS2B-NS3 protease: characterization of charged-to-alanine mutant and revertant viruses and analysis of polyprotein-cleavage activities (2005), J. Gen. Virol., 86, 1403-1413.
[Loehr 2007] Loehr, K.; Knox, J.E.; Phong, W.Y.; Ma, N.L.; Yin, Z.; Sampath, A.; Patel, S.J.; Wang, W.L.; Chan, W.L.; Rao, K.R.; Wang, G.; Vasudevan, S.G.; Keller, T.H.; Lim, S.P. Yellow fever virus NS3 protease: peptide-inhibition studies (2007), J. Gen. Virol., 88, 2223-2227.
[Lin 2009] Lin, T.I.; Lenz, O.; Fanning, G.; Verbinnen, T.; Delouvroy, F.; Scholliers, A.; Vermeiren, K.; Rosenquist, A.; Edlund, M.; Samuelsson, B.; Vrang, L.; de Kock, H.; Wigerinck, P.; Raboisson, P.; Simmen, K. In vitro activity and preclinical profile of TMC435350, a potent hepatitis C virus protease inhibitor (2009), Antimicrob. Agents Chemother., 53, 1377-1385.
[Jensen 2015] Jensen, S.B.; Serre, S.B.; Humes, D.G.; Ramirez, S.; Li, Y.P.; Bukh, J.; Gottwein, J.M. Substitutions at NS3 residue 155, 156, or 168 of hepatitis C virus genotypes 2 to 6 induce complex patterns of protease inhibitor resistance (2015), Antimicrob. Agents Chemother., 59, 7426-7436 .
[Shi 2015] Shi, F.; Zhang, Y.; Xu, W. Discovery of a series of novel compounds with moderate anti-hepatitis C virus NS3 protease activity in vitro (2015), Bioorg. Med. Chem., 23, 5539-5545 .
[Wang 2017] Wang, A.X.; Chen, J.; Zhao, Q.; Sun, L.Q.; Friborg, J.; Yu, F.; Hernandez, D.; Good, A.C.; Klei, H.E.; Rajamani, R.; Mosure, K.; Knipe, J.O.; Li, D.; Zhu, J.; Levesque, P.C.; McPhee, F.; Meanwell, N.A.; Scola, P.M. Structure-activity relationships of 4-hydroxy-4-biaryl-proline acylsulfonamide tripeptides A series of potent NS3 protease inhibitors for the treatment of hepatitis C virus (2017), Bioorg. Med. Chem. Lett., 27, 590-596 .
[Oezen 2019] Oezen, A.; Prachanronarong, K.; Matthew, A.N.; Soumana, D.I.; Schiffer, C.A. Resistance outside the substrate envelope hepatitis C NS3/4A protease inhibitors (2019), Crit. Rev. Biochem. Mol. Biol., 54, 11-26 .